beta-phosphoglucomutase (EC 5.4.2.6): catalytic mechanism

This enzyme catalyses the interconversion of D-glucose 1-phosphate (G1P) and D-glucose 6-phosphate (G6P), forming beta-D-glucose 1,6-(bis)phosphate (beta-G16P) as an intermediate. It requires Mg(II) and phosphorylation of an aspartate residue at the active site. The enzyme is able to autophosphorylate itself with its substrate beta-D-glucose 1-phosphate. Although this is a slow reaction, only a single turnover is required for activation. Once the phosphorylated enzyme is formed, it generates the reaction intermediate beta-D-glucose 1,6-bisphosphate, which can be used to phosphorylate the enzyme in subsequent cycles [PMID:16784233].
Reference protein: Beta-phosphoglucomutase, pgmB (P71447) of Lactococcus lactis subsp. lactis (strain IL1403) (Streptococcus lactis)
Reaction: beta-D-glucose 1-phosphate(2-) (CHEBI:57684) => beta-D-glucose 6-phosphate(2-) (CHEBI:58247)

Mechanism proposal 1 (rating 3 of 3): Asp10 initiates the reaction by abstracting a proton from the -CH2-OH group of the substrate sugar, which attacks the phosphate of the phosphorylated Asp8 in a nucleophilic addition. This produces a pentavalent, covalently attached intermediate. The pentavalent, covalently attached intermediate collapses, eliminating Asp8 in an un-phosphorylated state. The bisphosphate intermediate rotates in the active site. Asp8 attacks the C1 phosphate of the intermediate in a nucleophilic addition. This produces a pentavalent, covalently attached intermediate. The intermediate collapses, eliminating the final product and Asp8 in its phosphorylated state.
Step 1. Asp1010 deprotonates the -CH2-OH group of the substrate sugar, which attacks the phosphate of the phosphorylated Asp1008 in a nucleophilic addition. This produces a pentavalent, covalently attached intermediate.
Step 2. The pentavalent, covalently attached intermediate collapses, eliminating Asp1008 in an un-phosphorylated state.
Step 3. The bisphosphate intermediate rotates in the active site. Asp1008 attacks the C1 phosphate of the intermediate in a nucleophilic addition. This produces a pentavalent, covalently attached intermediate.
Step 4. The pentavalent, covalently attached intermediate collapses, eliminating the final product and Asp1008 in its phosphorylated state.
Chemical components: bimolecular nucleophilic addition, enzyme-substrate complex formation, intermediate terminated, native state of enzyme regenerated, overall product formed, enzyme-substrate complex cleavage, unimolecular elimination by the conjugate base, intermediate collapse, overall reactant used, intermediate formation, proton transfer
References: The Pentacovalent Phosphorus Intermediate of a Phosphoryl Transfer Reaction (PMID:12637673); Catalytic Cycling in β-Phosphoglucomutase: A Kinetic and Structural Analysis†,‡ (PMID:15996095); Phosphoryl group transfer: evolution of a catalytic scaffold (PMID:15337123); Chemical Confirmation of a Pentavalent Phosphorane in Complex with β-Phosphoglucomutase (PMID:15826149); Conformational cycling in beta-phosphoglucomutase catalysis: reorientation of the beta-D-glucose 1,6-(Bis)phosphate intermediate. (PMID:16784233); doi:10.1021/bi0202373; Computer simulations of the catalytic mechanism of wild-type and mutant β-phosphoglucomutase. (PMID:29508879); Pentacoordinated phosphorus revisited by high-level QM/MM calculations. (PMID:20602355)

Catalytic residues:
- Leu9 (Leu1009 in PDB 1o08 chain A, CATH 3.40.50.1000), main-N: electrostatic stabiliser, hydrogen bond donor
- Asp10 (Asp1010 in PDB 1o08 chain A, CATH 3.40.50.1000), main-N: electrostatic stabiliser, hydrogen bond acceptor, hydrogen bond donor
- Ala115 (Ala1115 in PDB 1o08 chain A, CATH 3.40.50.1000), main-N: electrostatic stabiliser, hydrogen bond donor
- Lys145 (Lys1145 in PDB 1o08 chain A, CATH 3.40.50.1000): electrostatic stabiliser, hydrogen bond donor
- Ser114 (Ser1114 in PDB 1o08 chain A, CATH 3.40.50.1000): electrostatic stabiliser, hydrogen bond donor
- Glu169 (Glu1169 in PDB 1o08 chain A, CATH 3.40.50.1000): metal ligand
- Asp8 (Asp1008 in PDB 1o08 chain A, CATH 3.40.50.1000): metal ligand, nucleofuge, nucleophile
- Asp10 (Asp1010 in PDB 1o08 chain A, CATH 3.40.50.1000): metal ligand, proton acceptor, proton donor
- Thr16 (Thr1016 in PDB 1o08 chain A, CATH 1.10.150.240): electrostatic stabiliser
- Lys45 (Lys1045 in PDB 1o08 chain A, CATH 1.10.150.240): electrostatic stabiliser
- Asp170 (Asp1170 in PDB 1o08 chain A, CATH 3.40.50.1000): metal ligand
